N-(carboxymethyl)-D-alanine:NAD+ oxidoreductase (glycine-forming)
KEGG reaction R00368

[Equation]
N-(Carboxymethyl)-D-alanine + NAD+ + H2O <=> Glycine + Pyruvate + NADH + H+

[Compounds]
  H2O (C00001, H2O)
  NAD+ (C00003, C21H28N7O14P2)
  NADH (C00004, C21H29N7O14P2)
  Pyruvate (C00022, C3H4O3)
  Glycine (C00037, C2H5NO2)
  H+ (C00080, H)
  N-(Carboxymethyl)-D-alanine (C03790, C5H9NO4)

[Substrate-product pairs]
  NAD+ / NADH (RC00001)
  Glycine / N-(Carboxymethyl)-D-alanine (RC00217)
  Pyruvate / N-(Carboxymethyl)-D-alanine (RC00581)

[Enzymes]
  strombine dehydrogenase (EC 1.5.1.22)

[Cross-references]
  RHEA: 14064
